Reaction: 2,4,5-Trichloro-2,5-cyclohexadiene-1-ol + H2O <=> 2,5-Dichloro-2,5-cyclohexadiene-1,4-diol + Hydrochloric acid
KEGG reaction R05370

Equation
2,4,5-Trichloro-2,5-cyclohexadiene-1-ol + H2O <=> 2,5-Dichloro-2,5-cyclohexadiene-1,4-diol + Hydrochloric acid

Compounds
H2O (C00001, H2O)
Hydrochloric acid (C01327, HCl)
2,4,5-Trichloro-2,5-cyclohexadiene-1-ol (C06598, C6H5Cl3O)
2,5-Dichloro-2,5-cyclohexadiene-1,4-diol (C06599, C6H6Cl2O2)

Substrate-product pairs
2,4,5-Trichloro-2,5-cyclohexadiene-1-ol / 2,5-Dichloro-2,5-cyclohexadiene-1,4-diol (RC01341)

Pathways
Chlorocyclohexane and chlorobenzene degradation (map00361)
Metabolic pathways (map01100)
Microbial metabolism in diverse environments (map01120)

Enzymes
haloalkane dehalogenase (EC 3.8.1.5)

Orthologs
haloalkane dehalogenase (dhaA, K01563)

Cross-references
RHEA: 56627
